Organism: Sulfolobus acidocaldarius (strain ATCC 33909 / DSM 639 / JCM 8929 / NBRC 15157 / NCIMB 11770)

Sub-pathway: chorismate from D-erythrose 4-phosphate and phosphoenolpyruvate
Step 2 of 7: 3-dehydroquinate synthase, gene aroB (Saci_0184), UniProt Q4JC76, EC 4.2.3.4
  7-phospho-2-dehydro-3-deoxy-D-arabino-heptonate = 3-dehydroquinate + phosphate [RHEA:21968]
  Cofactors: Co(2+), Zn(2+), NAD(+)
  Location: Cytoplasm
  Evidence for the pathway: by sequence model
Step 3 of 7: 3-dehydroquinate dehydratase, gene aroD (Saci_0189), UniProt Q4JC71, EC 4.2.1.10
  3-dehydroquinate = 3-dehydroshikimate + H2O [RHEA:21096]
  Function: Involved in the third step of the chorismate pathway, which leads to the biosynthesis of aromatic amino acids. Catalyzes the cis-dehydration of 3-dehydroquinate (DHQ) and introduces the first double bond of the aromatic ring to yield 3-dehydroshikimate.
  Evidence for the pathway: by sequence model
Step 4 of 7: Shikimate dehydrogenase (NADP(+)), gene aroE (Saci_0185), UniProt Q4JC75, EC 1.1.1.25
  shikimate + NADP(+) = 3-dehydroshikimate + NADPH + H(+) [RHEA:17737]
  Evidence for the pathway: by sequence model
Step 7 of 7: Chorismate synthase, gene aroC (Saci_0186), UniProt Q4JC74, EC 4.2.3.5
  5-O-(1-carboxyvinyl)-3-phosphoshikimate = chorismate + phosphate [RHEA:21020]
  Cofactors: FMNH2
  Function: Catalyzes the anti-1,4-elimination of the C-3 phosphate and the C-6 proR hydrogen from 5-enolpyruvylshikimate-3-phosphate (EPSP) to yield chorismate, which is the branch point compound that serves as the starting substrate for the three terminal pathways of aromatic amino acid biosynthesis. This reaction introduces a second double bond into the aromatic ring system.
  Evidence for the pathway: by sequence model

Pathway: chorismate biosynthesis (metabolic intermediate biosynthesis) in Sulfolobus acidocaldarius (strain ATCC 33909 / DSM 639 / JCM 8929 / NBRC 15157 / NCIMB 11770).
